MNXR131615: corrinoid adenosyltransferase

Reaction: ITP + Cbl = Inosylcobalamin + triphosphate
Not balanced or not checked.
Compounds:
- ITP (MNXM1103428; chebi:61402), C10H11N4O14P3, charge -4, SMILES O=C1NC=NC2=C1N=CN2[C@@H]1O[C@H](COP(=O)([O-])OP(=O)([O-])OP(=O)([O-])[O-])[C@@H](O)[C@H]1O
- Cbl (MNXM1104756; seedM:cpd00635), C62H87CoN13O14P, charge -2, SMILES CC1=C(C)C=C2C(=C1)N1C=[N+]2[C@H]2O[C@H](CO)[C@@H](OP(=O)([O-])O[C@H](C)CNC(=O)CC[C@@]3(C)C4=C(C)C5=[N+]6C(=CC7=C(CCC(N)=O)[C@](C)(CC(N)=O)C8=C(C)C9=[N+]%10[C@@](C)([C@@H]([C@@H]3CC(N)=O)N4[Co-4]16%10N78)[C@@](C)(CC(N)=O)[C@@H]9CCC(N)=O)C(C)(C)[C@@H]5CCC(N)=O)[C@H]2O
- Inosylcobalamin (MNXM168005; sabiorkM:28187)
- triphosphate (MNXM332; chebi:18036), O10P3, charge -5, SMILES O=P([O-])([O-])OP(=O)([O-])OP(=O)([O-])[O-]
EC numbers: 2.5.1.17 (corrinoid adenosyltransferase)

The same reaction in each source database:
- SABIO-RK 12939: ITP + Cob(I)alamin = Triphosphate + Inosylcobalamin
